vitamin E biosynthesis (tocopherols)

Organisms with evidence: Arabidopsis thaliana colInferred from experiment [Collakova03], Synechocystis sp. PCC 6803
Source: MetaCyc

Steps:
1. 3-(4-hydroxyphenyl)pyruvate + oxygen => CO2 + homogentisate (EC 1.13.11.27; 4-HYDROXYPHENYLPYRUVATE-DIOXYGENASE-RXN)
   enzyme: 4-hydroxyphenylpyruvate dioxygenase [Pseudomonas sp. P.J. 874], encoded by hpd (P80064); cofactors: Fe2+; inhibited by (2,6-difluoro-4-hydroxyphenyl)pyruvate (competitive)
   enzyme: 4-hydroxyphenylpyruvate dioxygenase [Homo sapiens], encoded by HPD (P32754); cofactors: Fe2+, L-ascorbate
   enzyme: 4-hydroxyphenylpyruvate dioxygenase, gene not recorded; cofactors: Fe2+, L-ascorbate; inhibited by sulcotrione
   enzyme: 4-hydroxyphenylpyruvate dioxygenase [Synechocystis sp. PCC 6803], encoded by slr0090
   enzyme: 4-hydroxyphenylpyruvate dioxygenase [Arabidopsis thaliana], encoded by PDS1
2. phytyl diphosphate + homogentisate + H+ => 2-methyl-6-phytyl-1,4-benzoquinol + CO2 + diphosphate (EC 2.5.1.115; RXN-2541)
   enzyme: homogentisate phytyltransferase [Synechocystis sp. PCC 6803], encoded by slr1736
   enzyme: homogentisate phytyltransferase, gene not recorded
   enzyme: homogentisate phytyltransferase [Arabidopsis thaliana], encoded by HPT1; located in chloroplast
3. S-adenosyl-L-methionine + 2-methyl-6-phytyl-1,4-benzoquinol => H+ + 2,3-dimethyl-6-phytyl-1,4-benzoquinol + S-adenosyl-L-homocysteine (EC 2.1.1.295; RXN-2542)
   enzyme: 2-methyl-6-phytyl-1,4-benzoquinone methyltransferase [Synechocystis sp. PCC 6803], encoded by sll0418
   enzyme: 2-methyl-6-phytyl-1,4-benzoquinol methyltransferase, gene not recorded (protein 2-methyl-6-phytyl-1,4-hydroquinone methyltransferase)
   enzyme: 2-methyl-6-phytyl-1,4-benzoquinone methyltransferase [Arabidopsis thaliana], encoded by VTE3; located in chloroplast
4. 2,3-dimethyl-6-phytyl-1,4-benzoquinol => γ-tocopherol (EC 5.5.1.24; RXN-2543)
   enzyme: γ-tocopherol cyclase [Synechocystis sp. PCC 6803], encoded by slr1737 (P73727)
   enzyme: 2,3-dimethyl-6-phytyl-1,4-benzoquinone cyclase, gene not recorded (protein tocopherol cyclase)
   enzyme: gamma-tocopherol cyclase [Arabidopsis thaliana], encoded by VTE1; located in chloroplast
5. S-adenosyl-L-methionine + γ-tocopherol => S-adenosyl-L-homocysteine + α-tocopherol + H+ (EC 2.1.1.95; TOCOPHEROL-O-METHYLTRANSFERASE-RXN)
   enzyme: γ-tocopherol methyltransferase, gene not recorded
   enzyme: γ-tocopherol methyltransferase [Synechocystis sp. PCC 6803], encoded by slr0089 (Q55809)
   enzyme: gamma-tocopherol methyltransferase [Arabidopsis thaliana], encoded by G-TMT; located in chloroplast
6. 2-methyl-6-phytyl-1,4-benzoquinol => δ-tocopherol (EC 5.5.1.24; RXN-2561)
   enzyme: δ-tocopherol cyclase [Synechocystis sp. PCC 6803], encoded by slr1737 (P73727)
   enzyme: 2-methyl-6-phytyl-1,4-benzoquinone cyclase, gene not recorded (protein tocopherol cyclase)
   enzyme: delta-tocopherol cyclase [Arabidopsis thaliana], encoded by VTE1; located in chloroplast
   follows step 2
7. S-adenosyl-L-methionine + δ-tocopherol => S-adenosyl-L-homocysteine + β-tocopherol + H+ (EC 2.1.1.95; RXN-2562)
   enzyme: δ-tocopherol methyltransferase, gene not recorded
   enzyme: δ-tocopherol methyltransferase [Synechocystis sp. PCC 6803], encoded by slr0089 (Q55809)
   enzyme: delta-tocopherol methyltransferase [Arabidopsis thaliana], encoded by G-TMT; located in chloroplast

Genes (12): hpd, HPD, slr0090, PDS1, slr1736, HPT1, sll0418, VTE3, slr1737, VTE1, slr0089, G-TMT

Identifier: PWY-1422
Synonyms: tocopherol biosynthesis
Pathway class: Quinol and Quinone Biosynthesis; Vitamin Biosynthesis
Expected taxonomic range: Cyanobacteriota; Chlorophyta; Phaeophyceae; Rhodophyta; Viridiplantae
References: PMID 12897790, 14508009, 12586887, 17110122, 8827691, 12213958

Summary:
The term vitamin E (tocochromenols) is a collective term for the eight forms of tocotrienols and tocopherols, each existing as α, β, γ, and δ species.

Structurally tocotrienols and tocopherols differ only in the degree of unsaturation of their side-chain. The tocotrienol chain comprises three trans-double bonds, whereas the tocopherol chain is fully saturated. In addition, the α, β, γ, and δ species of both compound groups vary in the methylation pattern of the chromanol ring [PMID 12897790].

Vitamin E compounds are synthesized only by photosynthetic organisms, although they are essential dietary components for animals (including humans), where they act primarily as antioxidants. Their presumed role in plants involve protection of chloroplast lipids and chlorophylls against oxidative damages. The tocotrienols are mostly found in monocots [Padley94] and a few dicots [PMID 17110122], whereas tocopherols are wider spread in the plant kingdom and dominate in the dicots [PMID 8827691].

The tocopherols include α-tocopherol, β-tocopherol, γ-tocopherol and δ-tocopherol, which differ only in the number and position of methyl groups on the chromanol ring. α-tocopherol has been shown to possess the highest vitamin E activity.

The genes encoding all the of pathway enzymes have been cloned from Arabidopsis.
